MNXR174307: 1,4-beta-D-mannan mannobiohydrolase

Reaction: a beta-(1,4)-mannan oligosaccharide (MNXM1102100) + H2O (WATER) = D-mannobiose (MNXM1107294)
Not balanced or not checked.
Compounds:
- a beta-(1,4)-mannan oligosaccharide (MNXM1102100; metacycM:Short-Mannan), C24H40O21*2, charge 0, SMILES [*]O[C@@H]1O[C@H](CO)[C@@H](O[C@@H]2O[C@H](CO)[C@@H](O[C@@H]3O[C@H](CO)[C@@H](O[C@@H]4O[C@H](CO)[C@@H](O[*])[C@H](O)[C@@H]4O)[C@H](O)[C@@H]3O)[C@H](O)[C@@H]2O)[C@H](O)[C@@H]1O
- H2O (WATER; mnx:WATER), H2O, charge 0, SMILES [H]O[H]
- D-mannobiose (MNXM1107294; chebi:25164), C12H22O11, charge 0, SMILES OC[C@H]1O[C@@H](O[C@H]2[C@H](O)[C@H](O)C(O)O[C@@H]2CO)[C@@H](O)[C@@H](O)[C@@H]1O
EC numbers: 3.2.1.100 (mannan 1,4-mannobiosidase)

The same reaction in each source database:
- ModelSEED rxn17892 (1,4-beta-D-mannan mannobiohydrolase; 3.2.1.100-RXN.c; 4-beta-D-mannan mannobiohydrolase; exo-1,4-beta-mannobiohydrolase; exo-beta-mannanase; mannan 1,4-mannobiosidase): H2O + Mannan = mannobiose
